Pathway figure: TUDCA in modulating apoptosis in AD
Paper: Tauroursodeoxycholic acid: a bile acid that may be used for the prevention and treatment of Alzheimer’s disease. Honghu Song, et al. Front Neurosci. 2024;18(NA). PMC10909943, F3
Automatic matches of the figure's words to Homo sapiens gene names (unchecked): APP, SUCLA2, E2F1, TP53, TP63, TP73, AKT1, AKT2, AKT3, BAX

Caption: The role of TUDCA in modulating apoptosis in AD. TUDCA could effectively inhibit the induction of E2F-1, stabilization of p53, and expression of Bax, all of which are typically induced by Aβ. This effect appears to occur through the activation of protein kinase AKT. Additionally, TUDCA has the ability to inhibit apoptosis by preventing caspase-2 activation. Furthermore, Aβ has been found to cause dysfunction of mitochondria, endoplasmic reticulum (ER) stress and the overproduction of reactive oxygen species (ROS), all of which play significant roles in the process of apoptosis in AD. These factors could create a detrimental cycle that exacerbates AD pathology, as shown by three blue bidirectional dashed arrows. However, TUDCA can help ameliorate mitochondrial dysfunction and reduce ER stress, thus providing further modulation of apoptosis in AD. The black arrows represent the pathways involved in apoptosis, while the inhibitory effects of TUDCA on these pathways are indicated by brown arrows with flat heads
